leukocyte tyrosine kinase
KEGG ortholog K05118
Symbol: LTK
EC: 2.7.10.1

[Functional classification]
KEGG Orthology (KO) > Brite Hierarchies > Protein families: metabolism > Protein kinases
Enzymes > 2. Transferases > 2.7  Transferring phosphorus-containing groups > 2.7.10  Protein-tyrosine kinases > 2.7.10.1  receptor protein-tyrosine kinase
Protein kinases > Receptor tyrosine kinases (RTK) > ALK family

[Genes in model organisms]
Homo sapiens (human): LTK
Mus musculus (house mouse): Ltk
Rattus norvegicus (rat): Ltk

[References]
Andreotti AH et al. T-cell signaling regulated by the Tec family kinase, Itk. Cold Spring Harb Perspect Biol 2:a002287 (2010) doi:10.1101/cshperspect.a002287
